octylmethoxycinnamate
Homo sapiens, Comparative Toxicogenomics Database, MeSH C118580

Octylmethoxycinnamate results in decreased expression of mRNA:
- CCL2, CNST, GULP1, ID3, ITGB5, KLF9, TBX3, TGOLN2 (PMID 23397585)
- CAT, MT1A, MT1B, OGG1, XPA (PMID 20071424)
- CYP17A1, STAR (PMID 28235592)

Octylmethoxycinnamate results in increased expression of mRNA:
- CYP11B1, CYP11B2, CYP21A2, HSD3B2 (PMID 28235592)
- TFF1 (PMID 16183391)

Octylmethoxycinnamate results in decreased activity of protein:
- CYP1A1, CYP1B1 (PMID 32603427)

Interactions in context:
- octylmethoxycinnamate promotes the reaction [6-formylindolo(3,2-b)carbazole results in increased expression of CYP1A1 mRNA] (PMID 32603427)
- octylmethoxycinnamate promotes the reaction [6-formylindolo(3,2-b)carbazole results in increased expression of CYP1B1 mRNA] (PMID 32603427)
- octylmethoxycinnamate binds to and results in increased activity of ESR1 protein (PMID 15537743, 27633901)
- octylmethoxycinnamate binds to and results in increased activity of ESR2 protein (PMID 27633901)
- octylmethoxycinnamate binds to and results in decreased activity of PGR protein (PMID 15537743)
- octylmethoxycinnamate binds to and results in decreased activity of PPARG protein (PMID 27633901)
- [oxybenzone co-treated with 2,4-dihydroxybenzophenone co-treated with octylmethoxycinnamate co-treated with enzacamene] results in increased expression of TFF1 mRNA (PMID 16183391)
- octylmethoxycinnamate binds to and results in decreased activity of THRB protein (PMID 27633901)

Effects on cell and tissue processes:
- octylmethoxycinnamate results in increased positive regulation of intracellular estrogen receptor signaling pathway, in Mammary Glands, Human, Cell Line (PMID 25449125)
